MNXR169764: menaquinone-9beta-reductase

Reaction: AH2 + menaquinone-9 = beta-dihydromenaquinone-9 + A
Not balanced or not checked.
Compounds:
- AH2 (MNXM1105763; chebi:17499), H4*, charge 0, SMILES [H][*]([H])([H])[H]
- menaquinone-9 (MNXM1368730; chebi:44147), C56H80O2, charge 0, SMILES CC(C)=CCC/C(C)=C/CC/C(C)=C/CC/C(C)=C/CC/C(C)=C/CC/C(C)=C/CC/C(C)=C/CC/C(C)=C/CC/C(C)=C/CC1=C(C)C(=O)C2=C(C=CC=C2)C1=O
- beta-dihydromenaquinone-9 (MNXM1370048; chebi:134607), C56H82O2, charge 0, SMILES CC(C)=CCC/C(C)=C/CC/C(C)=C/CC/C(C)=C/CC/C(C)=C/CC/C(C)=C/CC/C(C)=C/CCC(C)CCC/C(C)=C/CC1=C(C)C(=O)C2=C(C=CC=C2)C1=O
- A (MNXM35; chebi:13193), H4*, charge 0, SMILES [H][*]([H])([H])[H]
EC numbers: 1.3.99.38 (menaquinone-9beta-reductase)

The same reaction in each source database:
- Rhea 51924: menaquinone-9 + AH2 = beta-dihydromenaquinone-9 + A
